RHEA:20065: mugineic-acid 3-dioxygenase

Enzyme classification: EC 1.14.11.25, mugineic-acid 3-dioxygenase
Equation: 2'-deoxymugineate + 2-oxoglutarate + O2 = 3-epihydroxy-2'-deoxymugineate + succinate + CO2 + H(+)
Participants:
- 2'-deoxymugineate: CHEBI:58487; formula C12H19N2O7, charge -1; SMILES O=C([O-])[C@H](CC[NH+]1CC[C@H]1C(=O)[O-])[NH2+]CC[C@H](O)C(=O)[O-]
- 2-oxoglutarate [2-oxoglutarate(2−)]: CHEBI:16810; formula C5H4O5, charge -2; SMILES O=C([O-])CCC(=O)C(=O)[O-]
- O2 [dioxygen]: CHEBI:15379; formula O2, charge 0; SMILES O=O
- 3-epihydroxy-2'-deoxymugineate [3-epi-3-hydroxy-2'-deoxymugineate]: CHEBI:58684; formula C12H18N2O8, charge -2; SMILES O=C([O-])[C@H](CCN1C[C@H](O)[C@H]1C(=O)[O-])[NH2+]CC[C@H](O)C(=O)[O-]
- succinate [succinate(2−)]: CHEBI:30031; formula C4H4O4, charge -2; SMILES O=C([O-])CCC(=O)[O-]
- CO2 [carbon dioxide]: CHEBI:16526; formula CO2, charge 0; SMILES O=C=O
- H(+) [hydron]: CHEBI:15378; formula H, charge 1; SMILES [H+]
Reaction SMILES (left to right): O=C([O-])[C@H](CC[NH+]1CC[C@H]1C(=O)[O-])[NH2+]CC[C@H](O)C(=O)[O-].O=C([O-])CCC(=O)C(=O)[O-].O=O>>O=C([O-])[C@H](CCN1C[C@H](O)[C@H]1C(=O)[O-])[NH2+]CC[C@H](O)C(=O)[O-].O=C([O-])CCC(=O)[O-].O=C=O.[H+]
Status: approved, chemically balanced.
Gene Ontology function: GO:0033761 mugineic-acid 3-dioxygenase activity
Cross-references: MetaCyc RXN-7983; KEGG R07187

Enzymes curated in Swiss-Prot (1 proteins, 1 organisms):
- Hordeum vulgare (Barley): IDS2, Mugineic-acid 3-dioxygenase (Q40061)

Literature: PMID:11117263
